Pathway figure: Exploring Metabolic Pathway Reconstruction and Genome-Wide Expression Profiling in Lactobacillus reuteri to Define Functional Probiotic Features
Paper: Exploring Metabolic Pathway Reconstruction and Genome-Wide Expression Profiling in Lactobacillus reuteri to Define Functional Probiotic Features. Delphine M. Saulnier, et al. PLoS One. 2011;6(4):e18783. PMC3084715, F1
Text mining of the figure suggests these Homo sapiens genes: GALM, MAL, GALT

Caption: Metabolic reactions present in both strains are highlighted in dark grey. Metabolic reactions only present in L. reuteri ATCC 55730 are highlighted in black. Abbreviations are indicated for reactions present at least in one strain. [e]: extracellular; 6pgg: 6-phospho-beta-D-glucosyl-(1,4)-D-glucose; acgal6p: N-acetylgalactosamine 6-phosphate; acgala: N-Acetyl-D-galactosamine; ACGALpts: N-acetylgalactosamine PTS; a-gal-D: alpha-D galactose; CELBpts: cellobiose transport via PEP:Pyr PTS; cellb: cellobiose; CPS_LPL2: capsular polysaccharide linkage unit, LPL specific; CPSS_LPL2: CPS synthase complex, LPL specific; dtdp6dm: dTDP-6-deoxy-L-mannose; dtdpddg: dTDP-4-dehydro-6-deoxy-D-glucose; dtdpddm: dTDP-4-dehydro-6-deoxy-L-mannose; dtdpglc: dTDPglucose; dttp: dTTP; f6p: D-Fructose 6-phosphate; fru: D-Fructose; FRUK: fructokinase; g1p: D-Glucose 1-phosphate; G1PTMT: glucose-1-phosphate thymidylyltransferase; g6p: D-glucose 6-phosphate; g6p-B: beta-D-glucose 6-phosphate; G6P: Glucose-6-phosphate isomerase; gal: D-galactose; gal1p: alpha-D-Galactose 1-phosphate: GALK2: galactokinase; GALM: aldose 1-epimerase; GALS3: a-galactosidase (melibiose); GALSZ: beta-galactosidase; GALT: galactose-1-phosphate uridylyltransferase; GALU: UTP-glucose-1-phosphate uridylyltransferase; glc-D: D-glucose; lcts: lactose; LCTSt6: lactose transport in/out via proton symport; MALP: maltose phosphorylase; malt: maltose; MALT: alpha-glucosidase; man: D-mannose; man1p: D-mannose 1-phosphate; man6p: D-mannose 6-phosphate; MAN6PI: mannose-6-phosphate isomerase; MANpts: D-mannose transport via PEP:Pyr PTS; melib: melibiose; PGGH: 6-phospho-beta-glucosidase; PGI: glucose-6-phosphate isomerase; PGMT: phosphoglucomutase; PGMT_B: b-phosphoglucomutase; PMANM: phosphomannomutase; raffin: raffinose; RAFGH; raffinose galactohydrolase; suc6p: sucrose 6-phosphate: SUCpts: sucrose transport via PEP:Pyr PTS; sucr: sucrose; TDPDRE: dTDP-4-dehydrorhamnose 3,5-epimerase; TDPDRR: dTDP-4-dehydrorhamnose reductase; TDPGDH: dTDPglucose 4,6-dehydratase; tre: trehalose; tre6p: alpha'-trehalose 6-phosphate; TREpts: trehalose transport via PEP:Pyr PTS; udpg; UDPglucose; UDPG4E: UDPglucose 4-epimerase; udpgal: UDPgalactose. The red boxes depict compound that can be incorporated in biomass.
